Relations of Homo sapiens LINC00299 in Comparative Toxicogenomics Database, through Pathway Commons

LINC00299 is affected by 4,4'-sulfonyldiphenol [PMID 31601247]; Aflatoxin B2 alpha [PMID 30157460]; S-(1,2-dichlorovinyl)-L-cysteine [PMID 35811015]; benzo[e]pyrene [PMID 30157460]; bisphenol A [PMID 31601247]; fulvestrant [PMID 31601247]; lipopolysaccharide [PMID 35811015]; methapyrilene [PMID 30157460]; methotrexate [PMID 24449571]; propofol [PMID 35238236].